# Demoxytocin (INN)
KEGG drug D07228

Properties
* Formula: C43H65N11O12S2
* Exact mass: 991.4256
* Mol weight: 992.18

Efficacy
* Oxytocic, Oxytocin receptor agonist

Targets
* OXTR

Pathways of the targets
* Neuroactive ligand-receptor interaction (hsa04080)
* Oxytocin signaling pathway (hsa04921)

Classification
* Anatomical Therapeutic Chemical (ATC) classification > H SYSTEMIC HORMONAL PREPARATIONS, EXCL. SEX HORMONES AND INSULINS > H01 PITUITARY AND HYPOTHALAMIC HORMONES AND ANALOGUES > H01B POSTERIOR PITUITARY LOBE HORMONES > H01BB Oxytocin and analogues > H01BB01 Demoxytocin
* Target-based classification of drugs > G Protein-coupled receptors > Rhodopsin family > Oxytocin > OXTR

Comment
* Oxytocin derivative
* ATC code: H01BB01

Cross-references
* CAS: 113-78-0
* PubChem: 51091566
* ChEBI: 135900
* LigandBox: D07228
* NIKKAJI: J193.609C
